KEL2 (SGD:S000003470)
Organism: Saccharomyces cerevisiae S288C
Type: Gene Ontology causal activity model

Annotated activities:
- KEL2 acts in regulation of cytokinesis [PMID 24828508]
- KEL2 acts in regulation of formin-nucleated actin cable assembly [PMID 24828508]
- KEL2 acts in conjugation with cellular fusion [PMID 9786949]
- KEL2 has no recorded molecular function [GO_REF:0000015]
- KEL2 acts in regulation of vesicle-mediated transport [PMID 24828508]
- KEL2 acts in negative regulation of exit from mitosis [PMID 12234925]
Other statements:
- KEL2 (located in cellular bud neck) [PMID 9786949]
- KEL2 (located in cellular bud tip) [PMID 9786949]
- KEL2 (located in mating projection tip) [PMID 9786949]
- KEL2 (part of Kelch-containing formin regulatory complex) [PMID 24828508]